Protein kinase C alpha type (PRKCA, UniProt P17252)

Organism: Homo sapiens
Cofactors: 3 Calcium
EC: 2.7.11.13

Reactions it takes part in:
Mono- and diglycerides => Protein kinase C alpha type
DG + Calcium => Protein kinase C alpha type

Regulation:
PIP2(16:0/20:3(8Z,11Z,14Z)) activates (+) [Protein kinase C alpha type:protein kinase C beta]
Protein kinase C alpha type activates (+) vesicle associated membrane protein 2

Function:
Calcium-activated, phospholipid- and diacylglycerol (DAG)-dependent serine/threonine-protein kinase that is involved in positive and negative regulation of cell proliferation, apoptosis, differentiation, migration and adhesion, tumorigenesis, cardiac hypertrophy, angiogenesis, platelet function and inflammation, by directly phosphorylating targets such as RAF1, BCL2, CSPG4, TNNT2/CTNT, or activating signaling cascade involving MAPK1/3 (ERK1/2) and RAP1GAP. Involved in cell proliferation and cell growth arrest by positive and negative regulation of the cell cycle. Can promote cell growth by phosphorylating and activating RAF1, which mediates the activation of the MAPK/ERK signaling cascade, and/or by up-regulating CDKN1A, which facilitates active cyclin-dependent kinase (CDK) complex formation in glioma cells. In intestinal cells stimulated by the phorbol ester PMA, can trigger a cell cycle arrest program which is associated with the accumulation of the hyper-phosphorylated growth-suppressive form of RB1 and induction of the CDK inhibitors CDKN1A and CDKN1B. Exhibits anti-apoptotic function in glioma cells and protects them from apoptosis by suppressing the p53/TP53-mediated activation of IGFBP3, and in leukemia cells mediates anti-apoptotic action by phosphorylating BCL2. During macrophage differentiation induced by macrophage colony-stimulating factor (CSF1), is translocated to the nucleus and is associated with macrophage development. After wounding, translocates from focal contacts to lamellipodia and participates in the modulation of desmosomal adhesion. Plays a role in cell motility by phosphorylating CSPG4, which induces association of CSPG4 with extensive lamellipodia at the cell periphery and polarization of the cell accompanied by increases in cell motility. During chemokine-induced CD4(+) T cell migration, phosphorylates CDC42-guanine exchange factor DOCK8 resulting in its dissociation from LRCH1 and the activation of GTPase CDC42 (PubMed:28028151). Is highly expressed in a number of cancer cells where it can act as a tumor promoter and is implicated in malignant phenotypes of several tumors such as gliomas and breast cancers. Negatively regulates myocardial contractility and positively regulates angiogenesis, platelet aggregation and thrombus formation in arteries. Mediates hypertrophic growth of neonatal cardiomyocytes, in part through a MAPK1/3 (ERK1/2)-dependent signaling pathway, and upon PMA treatment, is required to induce cardiomyocyte hypertrophy up to heart failure and death, by increasing protein synthesis, protein-DNA ratio and cell surface area. Regulates cardiomyocyte function by phosphorylating cardiac troponin T (TNNT2/CTNT), which induces significant reduction in actomyosin ATPase activity, myofilament calcium sensitivity and myocardial contractility. In angiogenesis, is required for full endothelial cell migration, adhesion to vitronectin (VTN), and vascular endothelial growth factor A (VEGFA)-dependent regulation of kinase activation and vascular tube formation. Involved in the stabilization of VEGFA mRNA at post-transcriptional level and mediates VEGFA-induced cell proliferation. In the regulation of calcium-induced platelet aggregation, mediates signals from the CD36/GP4 receptor for granule release, and activates the integrin heterodimer ITGA2B-ITGB3 through the RAP1GAP pathway for adhesion. During response to lipopolysaccharides (LPS), may regulate selective LPS-induced macrophage functions involved in host defense and inflammation. But in some inflammatory responses, may negatively regulate NF-kappa-B-induced genes, through IL1A-dependent induction of NF-kappa-B inhibitor alpha (NFKBIA/IKBA). Upon stimulation with 12-O-tetradecanoylphorbol-13-acetate (TPA), phosphorylates EIF4G1, which modulates EIF4G1 binding to MKNK1 and may be involved in the regulation of EIF4E phosphorylation. Phosphorylates KIT, leading to inhibition of KIT activity. Phosphorylates ATF2 which promotes cooperation between ATF2 and JUN, activating transcription.